Nicardipine
Rattus norvegicus, Comparative Toxicogenomics Database, MeSH D009529

Nicardipine results in increased expression of mRNA:
- Cyp3a23-3a1 (PMID 16125621)

Nicardipine results in decreased activity of protein:
- Hnmt (PMID 2408645)

Interactions in context:
- Nicardipine inhibits the reaction [AVP protein results in increased import of and results in increased abundance of Calcium] (PMID 14711191)
- Nicardipine inhibits the reaction [Carbachol promotes the reaction [[NC 1900 results in increased activity of AVPR1A protein] which results in increased abundance of Calcium]] (PMID 12646291)
- Nicardipine inhibits the reaction [[NC 1900 results in increased activity of AVPR1A protein] which results in increased abundance of Calcium] (PMID 12646291)
- Nicardipine inhibits the reaction [decamethrin results in increased expression of BDNF mRNA] (PMID 16166269, 22079160)
- Nicardipine inhibits the reaction [LIF protein results in increased activity of CAMK2A protein] (PMID 11073891)
- Nicardipine inhibits the reaction [LIF protein results in increased phosphorylation of CAMK2A protein] (PMID 11073891)
- Nicardipine inhibits the reaction [LIF protein results in increased activity of CAMK4 protein] (PMID 11073891)
- Nicardipine results in decreased activity of [Clofibrate results in increased expression of CRAT protein] (PMID 1914008)
- Nicardipine inhibits the reaction [Pyrithiamine results in increased expression of FOS mRNA] (PMID 8229066)
- Nicardipine inhibits the reaction [decamethrin results in increased phosphorylation of MAPK1 protein] (PMID 16166269)
- Nicardipine inhibits the reaction [decamethrin results in increased phosphorylation of MAPK3 protein] (PMID 16166269)
- Nicardipine inhibits the reaction [Rotenone results in decreased expression of NEFL mRNA] (PMID 31969611)
- Nicardipine inhibits the reaction [Potassium Chloride results in increased secretion of SCT protein] (PMID 16888165)

Effects on cell and tissue processes:
- Nicardipine results in decreased cell population proliferation, in Brain, Astrocytes (PMID 9120663)
- Nicardipine affects dopamine metabolic process, in Corpus Striatum (PMID 36427774)
- [Nicardipine affects dopamine metabolic process] which results in increased secretion of 3,4-Dihydroxyphenylacetic Acid, in Corpus Striatum (PMID 36427774)
- [Nicardipine affects dopamine metabolic process] which results in increased secretion of Homovanillic Acid, in Corpus Striatum (PMID 36427774)
- Nicardipine inhibits the reaction [phosphinothricin results in increased dopamine secretion], in Corpus Striatum (PMID 36427774)
- Nicardipine promotes the reaction [Isoproterenol results in increased gluconeogenesis], in Hepatocytes (PMID 7693125)
- Nicardipine results in decreased membrane lipid catabolic process, in Brain (PMID 9703206)
- 2-(2-chlorophenyl)-4-methyl-5-(pyridin-2-ylmethyl)-1H-pyrazolo(4,3-c)pyridine-3,6(2H,5H)-dione inhibits the reaction [Nicardipine results in increased negative regulation of cell population proliferation], in Kidney, Epithelial Cells, Cell Line (PMID 32522578)
- Nicardipine results in increased negative regulation of cell population proliferation, in Kidney, Epithelial Cells, Cell Line (PMID 32522578)
- Nicardipine results in decreased positive regulation of cell size, in Brain, Astrocytes (PMID 9120663)
- Nicardipine inhibits the reaction [Silicon Dioxide results in increased positive regulation of cytosolic calcium ion concentration], in Pulmonary Artery, Myocytes, Smooth Muscle, Cells, Cultured (PMID 27939335)
- 2-(2-chlorophenyl)-4-methyl-5-(pyridin-2-ylmethyl)-1H-pyrazolo(4,3-c)pyridine-3,6(2H,5H)-dione inhibits the reaction [Nicardipine results in increased positive regulation of reactive oxygen species biosynthetic process], in Kidney, Epithelial Cells, Cell Line (PMID 32522578)
- Nicardipine results in increased positive regulation of reactive oxygen species biosynthetic process, in Kidney, Epithelial Cells, Cell Line (PMID 32522578)
- Hemicholinium 3 inhibits the reaction [Nicardipine results in decreased regulation of blood pressure], in Blood Vessels (PMID 2448012)
- Nicardipine results in decreased regulation of blood pressure, in Cardiovascular System (PMID 10945845, 16715653, 8591707)
- Nicardipine results in decreased regulation of blood pressure, in Blood Vessels (PMID 2053553, 2448012, 2977540)
- Labetalol inhibits the reaction [Nicardipine affects regulation of heart rate], in Heart (PMID 3938237)
- Nicardipine affects regulation of heart rate, in Heart (PMID 3938237)
- Nicardipine results in increased renal sodium excretion, in Urine (PMID 7920453)
- Nicardipine inhibits the reaction [Clonidine promotes the reaction [Tryptamines analog results in increased vasoconstriction]], in Cardiovascular System (PMID 3477130)
- Nicardipine affects vasodilation, in Blood Vessels (PMID 9072415)
- Nicardipine results in increased vasodilation, in Brain, Cerebral Arteries (PMID 9120663)
- Nicardipine results in increased vasodilation, in Arteries (PMID 3938237, 9120663)
